S-7-methylthioheptylhydroximoyl-L-cysteine (cpd26633) in ModelSEED biochemistry

formula C11H22N2O3S2, charge 0, mass 294.0; SMILES CSCCCCCC/C(=N/O)SC[C@H]([NH3+])C(=O)[O-]; InChIKey GZRUEMAXFZIEER-FWSONLODSA-N

Synonyms: (E)-1-(L-cystein-S-yl)-N-hydroxy-omega-(methylsulfanyl)heptan-1-imine; (Z)-1-(L-cystein-S-yl)-N-hydroxy-omega-(methylsulfanyl)heptan-1-imine

MetaCyc CPDQT-408

Formed in:
- NADPH + O2 + H+ + L-Cysteine + 7-Methylthioheptanaldoxime => 2 H2O + NADP + S-7-methylthioheptylhydroximoyl-L-cysteine (rxn27038)
- H2O + 7-methylthioheptylhydroximoyl-cysteinylglycine <=> Glycine + S-7-methylthioheptylhydroximoyl-L-cysteine (rxn44540)
Consumed in:
- H2O + S-7-methylthioheptylhydroximoyl-L-cysteine => NH3 + Pyruvate + H+ + 7-methylthioheptylhydroximate (rxn27043, EC 4.4.1.-)